ent -kaurene biosynthesis II

Organisms with evidence: Diaporthe amygdali, Fusarium fujikuroi, Phaeosphaeria sp. L487, Physcomitrella patens Inferred from experiment [Hayashi06]
Source: MetaCyc

Identifier: PWY-6653
Synonyms: ent -kaurene biosynthesis in bryophyta; ent -kaurene biosynthesis in fungi
Pathway class: Gibberellin and Gibberellin Precursor Biosynthesis
Linked pathways: ent-kaurene -> superpathway of gibberellin GA12 biosynthesis; geranylgeranyl diphosphate -> geranylgeranyl diphosphate biosynthesis
Expected taxonomic range: Opisthokonta; Bryopsida
Expected taxonomic range: Opisthokonta; Bryopsida
References: PMID 17064690, 16861806, 10803977, 18391465, 9745028

Summary:
ent -kaurene is an important hydrocarbon precursor of gibberelin biosynthesis. It is formed by the two step cyclization of geranylgeranyl diphosphate via copalyl diphosphate. These compunds are produced by a number of fungi, and have been isolated and characterized from Diaporthe amygdali [PMID 18391465], Fusarium fujikuroi [PMID 9745028], [PMID 10803977], as well as in higher plants (see ent-kaurene biosynthesis I). However the phyllogentic analysis of the gene clusters of the above pathway in different organisms shows that the enzymes have evolved in an interesting manner. In lower forms like fungi and moss the key enzyme is a bifunctional enzyme that cyclizes the geranylgeranyl diphosphate directly to the ent kaurene products [PMID 17064690], in higher plants two distinct enzymes carry out the cyclization of geranylgeranyl diphosphate in a two step reaction [PMID 16861806]

Reaction steps:
1. geranylgeranyl diphosphate => ent-kaurene + diphosphate (RXN-11778)
   enzyme: ent-kaur-16-ene synthase [Gibberella fujikuroi], encoded by CPS/KS (Q9UVY5)
   enzyme: ent-kaur-16-ene synthase [Phaeosphaeria sp. L487], encoded by FCPS/KS (O13284)
   enzyme: ent-kaurene synthase [Physcomitrella patens], encoded by CPS/KS (Pp1s130_5V6.1)
2. geranylgeranyl diphosphate + H2O => ent-16-a-hydroxy-kaurene + diphosphate (RXN-11779)
   enzyme: ent-kaurene synthase [Physcomitrella patens], encoded by CPS/KS (Pp1s130_5V6.1)
   enzyme: ent-kaur-16-ene synthase [Gibberella fujikuroi], encoded by CPS/KS (Q9UVY5)
   enzyme: ent-kaur-16-ene synthase [Phaeosphaeria sp. L487], encoded by FCPS/KS (O13284)

Genes (2): CPS/KS, FCPS/KS
